Curated chemical-gene interactions, Comparative Toxicogenomics Database
Organism: Meleagris gallopavo

Interactions in context:
- GSTA1.1 protein results in increased glutathionylation of the compound (PMID 21876218)
- GSTA1.2 protein results in increased glutathionylation of the compound (PMID 21876218)
- GSTA1.3 protein results in increased glutathionylation of the compound (PMID 21876218)
- GSTA2 protein results in increased glutathionylation of the compound (PMID 21876218)
- GSTA3 protein results in increased glutathionylation of the compound (PMID 21876218)
- GSTA4 protein results in increased glutathionylation of the compound (PMID 21876218)

Compound: Dinitrochlorobenzene (MeSH D004137)
